UDP-L-rhamnose:flavonol-3-O-D-glucoside L-rhamnosyltransferase
KEGG reaction R03880

Equation
UDP-L-rhamnose + Flavonol 3-O-beta-D-glucoside <=> UDP + Flavonol 3-O-[alpha-L-rhamnosyl-(1->6)-beta-D-glucoside]

Compounds
- UDP (C00015, C9H14N2O12P2)
- UDP-L-rhamnose (C02199, C15H24N2O16P2)
- Flavonol 3-O-beta-D-glucoside (C03946, C21H20O8)
- Flavonol 3-O-[alpha-L-rhamnosyl-(1->6)-beta-D-glucoside] (C04194, C27H30O12)

Substrate-product pairs
- UDP / UDP-L-rhamnose (RC00005)
- Flavonol 3-O-beta-D-glucoside / Flavonol 3-O-[alpha-L-rhamnosyl-(1->6)-beta-D-glucoside] (RC00059)

Enzymes
- flavonol-3-O-glucoside L-rhamnosyltransferase (EC 2.4.1.159)

Cross-references
- RHEA: 22531
